MNXR159272: 2-lysophosphatidylcholine O-acyl transferase (18:2(9Z,12Z)/20:4(5Z,8Z,11Z,14Z))

Reaction: 1-18:2(9Z,12Z)-2-lysophosphatidylcholine (MNXM1091653) + (5Z,8Z,11Z,14Z)-eicosatetraenoyl-CoA (MNXM1104493) = Phosphatidylcholine(18:2(9Z,12Z)/20:4(5Z,8Z,11Z,14Z)) (MNXM1093788) + CoA (MNXM727276)
Not balanced or not checked.
Compounds:
- 1-18:2(9Z,12Z)-2-lysophosphatidylcholine (MNXM1091653; biggM:1agpc182)
- (5Z,8Z,11Z,14Z)-eicosatetraenoyl-CoA (MNXM1104493; chebi:57368), C41H62N7O17P3S, charge -4, SMILES CCCCC/C=C\C/C=C\C/C=C\C/C=C\CCCC(=O)SCCNC(=O)CCNC(=O)[C@H](O)C(C)(C)COP(=O)([O-])OP(=O)([O-])OC[C@H]1O[C@@H](N2C=NC3=C2N=CN=C3N)[C@H](O)[C@@H]1OP(=O)([O-])[O-]
- Phosphatidylcholine(18:2(9Z,12Z)/20:4(5Z,8Z,11Z,14Z)) (MNXM1093788; biggM:pc182n6204n6)
- CoA (MNXM727276; chebi:57287), C21H32N7O16P3S, charge -4, SMILES CC(C)(COP(=O)([O-])OP(=O)([O-])OC[C@H]1O[C@@H](N2C=NC3=C2N=CN=C3N)[C@H](O)[C@@H]1OP(=O)([O-])[O-])[C@@H](O)C(=O)NCCC(=O)NCCS

The same reaction in each source database:
- BiGG LPCAT_LNA_ARA_sn2_c (2-lysophosphatidylcholine O-acyl transferase (18:2(9Z,12Z)/20:4(5Z,8Z,11Z,14Z))): Coenzyme A + Phosphatidylcholine(18:2(9Z,12Z)/20:4(5Z,8Z,11Z,14Z)) = C20:4-CoA + 1-18:2(9Z,12Z)-2-lysophosphatidylcholine
